Pathway figure: Construction of correlation network
Paper: Network-Based Approach to Identify the Antiproliferative Mechanisms of Bruceine D in Breast Cancer From the Cancer Genome Atlas. Saisai Tian, et al. Front Oncol. 2020;10:1001. PMC7343963, F6
Automatic matches of the figure's words to Homo sapiens gene names (unchecked): ADRB2, FOS, ZFP36, EGR1

Caption: The construction of correlation network. The package GSAR was used to clarify the associated pathway and their key genes in control samples and BRCA samples. Three biological pathways associated with BRCA status were screened by GSNCA (A–C).
